NADH dehydrogenase [ubiquinone] 1 alpha subcomplex subunit 11 (gene NDUFA11, UniProt Q86Y39, HMDBP00133, locus 19p13.3); also called CI-B14.7, Complex I-B14.7, NADH-ubiquinone oxidoreductase subunit B14.7

Organism: Homo sapiens
Type: enzyme
Location: Mitochondrion inner membrane; Matrix side; Multi-pass membrane protein
General function: Involved in protein transporter activity
Specific function: Accessory subunit of the mitochondrial membrane respiratory chain NADH dehydrogenase (Complex I), that is believed not to be involved in catalysis. Complex I functions in the transfer of electrons from NADH to the respiratory chain. The immediate electron acceptor for the enzyme is believed to be ubiquinone
Domains: Tim17 (PF02466)

Associated metabolites
NADH; Sulfide; Fe2+; NAD; FAD; QH2; Ubiquinone-1; Ubiquinone-2

Gene Ontology
Component: cell part; organelle membrane; organelle inner membrane; membrane; mitochondrial inner membrane
Function: protein transporter activity; transporter activity; substrate-specific transporter activity
Process: protein transport; transport; establishment of localization

References
PMID 14702039, PMID 15489334, PMID 12665801, PMID 12611891, PMID 18306244